BCL2-fam (BCL2 family)
Signalling relations curated in SPIKE. Organism: Homo sapiens.
Pro-survival: Bcl2, Bcl2L1(BclXL variant), Bcl2l2 (BclW), MCL1 (Mcl1L varaint)

- Family with members: BCL2, BCL2L1, BCL2L2, MCL1, BCL2A1, BCL2L10
- Upstream: BH3 fam inhibits (-) the regulation of BAX fam by BCL2-fam by physical interaction, acting on BCL2-fam [Cory S 2002, PMID 12209154]
- Downstream: BCL2-fam inhibits (-) BAX fam [Cory S 2002, PMID 12209154]